Organism: Pseudomonas aeruginosa PAO1
Location: Cytoplasmic
General function: regulation of transcription, DNA-templated, sarcosine catabolic process
Specific function: DNA binding, sequence-specific DNA binding, sequence-specific DNA binding transcription factor activity

Protein: probable transcriptional regulator (PA4184)